Text mining of the figure suggests these Homo sapiens genes: ABI1, SPHK1, SPHK2

Caption: LCBs, PA, MAPKs, and ROS in the signaling pathway involved in ABA-induced stomata closure in response to drought. ABA is synthesized as a signal upon water deficit and then is perceived by the guard cells that form the stoma. This is followed by the transduction events illustrated as follows. At the end, the MAPK cascade activation seems responsible of activating a slow anion channel that triggers membrane depolarization that is necessary to close the stoma. The signaling of ABA induces the synthesis of PA by PLDα1 and PLDδ. A fraction of PA in the plasma membrane recruits ABI1, an ABA signaling inhibitor, thereby preventing its translocation to the nucleus, and thus, activation of the transcription factor ATH6. Another fraction of PA is translocated to the tonoplast, where it activates SPHK1/2 leading to LCB-P production. The surge in LCB-Ps causes an increase in cytosolic calcium levels, which favors PLDα1 translocation from the cytosol to the plasma membrane, where it is further activated, enhancing PA levels. PA in turns binds to GPA1, leading to activation of the AtrbohD/F NADPH oxidases. The ensuing production of H2O2 results in increased levels of NO and the activation of a MAPK cascade that includes MPK9 and MPK12, which play a key role in stomata closure. ABA, abscisic acid; ABI1, ABA-insensitive protein phosphatase 2C; AtrbohD and AtrbohF, NADPH oxidase isoforms; ATHB6, homeodomain protein; Ca2+, calcium ion; GPA1, G protein alpha-subunit; H2O2, hydrogen peroxide; LCB, free long-chain base; LCB-P, phosphorylated form of long-chain base; MPK, mitogen-activated protein kinase; MP2K, mitogen-activated protein kinase kinase; MP3K, mitogen-activated protein kinase kinase kinase; NADPH oxidase, nicotinamide adenine dinucleotide phosphate-oxidase; NO, nitric oxide; O2, molecular oxygen; O2–, superoxide anion; PA, phosphatidic acid; PLDα1 and PLDδ, α1 and δ isoforms of phospholipase D; SOD, superoxide dismutase; SPHK1/2, sphingosine kinases 1/2.
Paper: Long-chain bases, phosphatidic acid, MAPKs, and reactive oxygen species as nodal signal transducers in stress responses in Arabidopsis. Mariana Saucedo-García, et al. Front Plant Sci. 2015;6:55. PMC4327526, F2
Pathway figure: LCBs, PA, MAPKs, and ROS in the signaling pathway involved in ABA-induced stomata closure in response to drought
